MNXR165262: reaction in the MetaNetX namespace

Reaction: 2 H(+) + beta-nicotinamide D-ribonucleotide + a 5'-phospho-adenosine-[RNA] = a 5'-NAD-capped-[RNA] + H2O
Mass and charge balanced.

The same reaction in each source database:
- MetaCyc RXN0-7346: a 5'-NAD-capped-[RNA] + H2O => a 5'-phospho-adenosine-[RNA] + beta-nicotinamide D-ribonucleotide + 2 H+
